serum response factor
KEGG ortholog K04378
Symbol: SRF

Pathways:
- MAPK signaling pathway (map04010)
- cGMP-PKG signaling pathway (map04022)
- Human T-cell leukemia virus 1 infection (map05166)
- Viral carcinogenesis (map05203)

Functional classification:
- KEGG Orthology (KO) > Brite Hierarchies > Protein families: genetic information processing > Transcription factors
- Transcription factors > Eukaryotic type > beta-Scaffold factors with minor groove contacts > MADS-box responders to external signals

Genes in model organisms:
- Homo sapiens (human): SRF
- Mus musculus (house mouse): Srf
- Drosophila melanogaster (fruit fly): bs
- Rattus norvegicus (rat): Srf
- Danio rerio (zebrafish): srfa

References:
- Chai J and Tarnawski AS. Serum response factor: discovery, biochemistry, biological roles and implications for tissue injury healing. J Physiol Pharmacol 53:147-57 (2002)
- Norman C et al. Isolation and properties of cDNA clones encoding SRF, a transcription factor that binds to the c-fos serum response element. Cell 55:989-1003 (1988) PMID:3203386
